A compound

Properties
  Formula: C12H16N2
  Exact mass: 188.1313
  Mol weight: 188.27

Classification
  Phytochemical compounds > Alkaloids > Alkaloids derived from tryptophan and anthranilic acid > Indole alkaloids

The compound described above: N,N-Dimethyltryptamine
KEGG compound C08302
Also called: DMT

Comment
  Same as: D13141

Cross-references
  CAS: 61-50-7
  PubChem: 10500
  ChEBI: 28969
  KNApSAcK: C00001407
  J-GLOBAL: J10.685B
